SPRR3: pathway-derived functional interactions
Reactome functional interaction network. Organism: Homo sapiens.

- SPRR3 is acted on by [catalysis] CASP14.
- SPRR3 is acted on by [expression control] ATF1, FOS, JUN, POU2F1, POU5F1.
- SPRR3 is functionally linked, without direction, to [same complex, shared input] CDSN, CSTA, EVPL, IVL, LCE1A, LCE3D, LORICRIN, PI3, PPL, RPTN, TCHH, TGM1.